griseofulvin biosynthetic gene cluster (FunBGCs FBGC00070)

Organism: Penicillium aethiopicum IBT 5753
Core enzymes: NR-PKS

Genes, in cluster order
- gsfR1 (ADI24950.1; 688 aa, -): transcription factor GsfR1
- gsfJ (ADI24949.1; 554 aa, +): major facilitator superfamily transporter GsfJ
- gsfI (ADI24948.1; 533 aa, +): FAD-dependent halogenase GsfI
- gsfA (ADI24953.1; 1790 aa, +): polyketide synthase GsfA
- gsfB (ADI24954.1; 419 aa, -): methyltransferase GsfB
- gsfC (ADI24955.1; 396 aa, -): methyltransferase GsfC
- gsfD (ADI24956.1; 378 aa, +): methyltransferase GsfD
- gsfE (ADI24957.1; 377 aa, -): short-chain dehydrogenase/reductase GsfE
- gsfF (ADI24958.2; 504 aa, +): cytochrome P450 monooxygenase GsfF

References: PMID 20534346, doi:10.1016/j.chembiol.2010.03.015